Dysregulation of nucleic acid-induced signaling during HCC development
Nucleic Acid-Induced Signaling in Chronic Viral Liver Disease. Armando Andres Roca Suarez, et al. Front Immunol. 2020;11:624034. PMC7892431, F3

Dysregulation of nucleic acid-induced signaling during HCC development. Altered nucleic acid-sensing pathways associated with HCC pathogenesis include cGAS/STING, RIG-I, TLR3, AIM2 and PKR. Impairment of RIG-I expression favors STAT1 interaction with its negative regulator SHP1, thus altering STAT1-mediated proapoptotic signaling. Similarly, the suppression of IFN signaling via the cGAS/STING pathway leads to an altered STAT1 activation. Downregulation of TLR3 in the context of HCC leads to an impaired attraction/activation of immune cells to the tumor microenvironment, the failure to induce a gene expression pattern that mediates cytotoxicity (e.g., GrB, IFN-γ) and the subsequent clearance of cancer cells. AIM2 downregulation alters normal formation of the AIM2 inflammasome and favors expression of HIF-1α, leading to the development of malignant cellular characteristics such as vascular invasion and lymph node metastasis. Activation of PKR in tumor lesions favors the expression of growth factors such as VEGF, PDGF, FGF, and EGF, which favor angiogenesis and potentially the development of vascular invasion and metastasis.

Text mining of the figure suggests these Homo sapiens genes: NDUFA13, TLR3, AIM2, CGAS, CASP1, STAT1, CXCL10, EGF
